Prediction of diabetic retinopathy: role of oxidative stress and relevance of apoptotic biomarkers.
Prediction of diabetic retinopathy: role of oxidative stress and relevance of apoptotic biomarkers. Mohamed Al-Shabrawey, et al. EPMA J. 2010 Mar;1(1):56-72. PMC3405307, Fig. 1

Hyperglycemia inhibits antioxidant enzymes (superoxide dismutase (SOD), catalase, glutathione (GSH)) and induces generation of reactive oxygen species (ROS) and reactive nitrogen species (RNS) from different sources such as mitochondrial electron transport chain (ETC), NADPH oxidase, cycloxygenase (COX2), advanced glycation end products (AGEs), protein kinase C (PKC), polyol pathway and nitric oxide synthase (NOS). Hyperglycemia-induced generated ROS and RNS, cause lipid peroxidation and oxidative damage of protein and DNA resulting in production of biomarkers such as lipid peroxides and nitrotyrosin. Lipid and protein modification by hyperglycemia-induced oxidative stress leads to upregulation of VEGF and activation of NFκB. VEGF and NFκB-dependent signaling pathway causes retinal vascular and neuronal damage associated with diabetic retinopathy such as hyperpermeability, leukostasis, apoptosis and angiogenesis
